Simplified scheme presenting multiple feedback loops in the EGFR pathway
Complexity of Receptor Tyrosine Kinase Signal Processing. Natalia Volinsky, et al. Cold Spring Harb Perspect Biol. 2013 Aug;5(8):a009043. PMC3721286, Figure 3

Simplified scheme presenting multiple feedback loops in the EGFR pathway. Upon EGFR ligation and activation, protein complexes nucleated by scaffolds are formed at the plasma membrane. Activated Ras induces activation of the Raf-MEK-ERK signaling cascade. Active ERK phosphorylates several upstream signaling regulators, including Raf and SOS, forming negative feedback loops. However, ERK also phosphorylates and inhibits RKIP, which is a negative regulator of Raf, thus creating positive feedback. Active ERK translocates to the nucleus where it phosphorylates several transcription factors, inducing transcription of several IEGs that are negative regulators of EGFR signaling. DUSPs are rapidly induced upon ERK activation, and some DUSPs also require phosphorylation by ERK to become fully active in order to dephosphorylate ERK. Another inducible inhibitor of EGFR, Mig-6, inhibits EGFR by blocking its kinase activity and mediating ubiquitin-independent degradation of EGFR. Several transcription factors induced by EGFR, such as MafF, inhibit transcription of genes that contain SRE in the promoter. Additional mechanism of negative regulation is mediated by ZFP36 that binds to the AU-rich 3′-UTR of mRNA molecules, such as c-fos mRNA and other IEG, targeting them for degradation. Dashed arrows represent indirect or unknown regulation; blue arrows represent mechanisms involving transports between the cytoplasmic and nuclear compartments.

Text mining of the figure suggests these Homo sapiens genes: EGFR, GRB2, ELK1, SRF, MAFF, ZFP36, MYC, FOS, JUN, EGR1, LRIG1
